Pathway figure: Role of SHIP1 in bone biology
Paper: Role of SHIP1 in bone biology. Sonia Iyer, et al. Ann N Y Acad Sci. ;1280:11-14. PMC3670113, F1
Automatic matches of the figure's words to Homo sapiens gene names (unchecked): ID2, INPP4B, PI3, USP1, PTEN, GSK3B, CTNNB1

Caption: Role of SHIP1 in bone biology. TGF-β and IGF signaling can be mediated via the PI3K pathway where AKT is regulated by both the SHIP1 substrate PI(3,4,5)P3 and product PI(3,4)P2. AKT signalling leads to GSK3β inhibition, which increases β-catenin levels, and subsequently increases Id2 levels. The Smad pathway is also activated by the TGF-β receptor complex, which represses cbfa1 and osteocalcin, and thus inhibits osteoblast differentiation. The Smad complex can upregulate SHIP1, which binds to USP1 and blocks Id2. In the absence of SHIP1, USP1 deubiquitinates Id2 and prevents its degradation leading to increased MSC proliferation and less differentiation to OB.
